A biochemical reaction

Equation
ATP + L-Glutamate + Methylamine <=> ADP + Orthophosphate + N5-Methyl-L-glutamine

Compounds
ATP (C00002, C10H16N5O13P3)
ADP (C00008, C10H15N5O10P2)
Orthophosphate (C00009, H3PO4)
L-Glutamate (C00025, C5H9NO4)
Methylamine (C00218, CH5N)
N5-Methyl-L-glutamine (C03153, C6H12N2O3)

Substrate-product pairs
ATP / ADP (RC00002)
L-Glutamate / N5-Methyl-L-glutamine (RC00090)
Methylamine / N5-Methyl-L-glutamine (RC00555)

This reaction is L-glutamate:methylamine ligase (ADP-forming).
KEGG reaction R01585

Enzymes
glutamate---methylamine ligase (EC 6.3.4.12)

Cross-references
RHEA: 17120
